MMT1 (SGD:S000004789)
Organism: Saccharomyces cerevisiae S288C
Type: Gene Ontology causal activity model

Annotated activities:
- MMT1 has no recorded molecular function [no data found: GO_REF:0000015]
- MMT1 acts in intracellular iron ion homeostasis [genetic interaction: PMID 9353309]
Other statements:
- MMT1 (located in mitochondrion) [direct assay: PMID 9353309]